Caption: A) Three key actions of maltreatment: aggression, perpetration, and withdrawal, illustrate its dynamic and reciprocal nature. Children may become aggressive with repeated exposure to abuse, and also withdraw emotionally in response to persistent neglect [33,51], (PhD dissertation. Banny A: Pathways From Child Maltreatment to Peer Functioning; 2015). The cyclical interaction between perpetrator and victim can sustain/amplify maltreatment, contributing to perpetuation of polytrauma [9].B) Subtypes of aggression and withdrawal were ranked based on factors most strongly associated with BPD development [52], while also considering essential developmental needs, such as impact of impaired physical security (e.g., sexual attack) or unmet basic child needs [53]. Emotional abuse and neglect were separated due to distinct patterns of emergence, continuity, and long-term psychological impact [54].C) Three mediators shape aggression and withdrawal. The stress mediator, reflected in hypothamalus pituitary adrenal (HPA) axis dysregulation, influences cognitive/perceptual disturbances, contributing to identity confusion and emotional dysregulation (ED) [55,56]. ED, whether under/over-regulated, is the most potent mediator of BPD symptoms, particularly affective instability (AI) [9,57]. The attachment mediator, anxious/avoidant, substantially disturbs interpersonal/social and further ED [40]. Attachment disruption, ED, and HPA-axis stress dysregulation jointly mediate the link between childhood maltreatment and early BPD, driving relational insecurity, AI, and heightened stress reactivity in adolescence.D) The “pink arrow” pathway represents four core BPD symptoms, while “blue arrow” reflects emptiness/loneliness, understood as a sequential state, where loneliness may progress to emotional emptiness [58]. Chronic emptiness reinforces social isolation through maladaptive behavior [59].Image credit: Figure created using Microsoft PowerPoint (Microsoft Corp., Redmond, WA, USA)
Paper: The Impact of Childhood Maltreatment on the Development of Borderline Personality Disorder in Adolescents: A Narrative Review. Alexander Muacevic, et al. Cureus. 2025 Dec 20;17(12). PMC12820898, F1
Pathway figure: Pathway of early childhood maltreatment and contributing mediators to BPD development in adolescence
